Pathway figure: Impact of COVID-19 on populations living at high altitude: Role of hypoxia-inducible factors (HIFs) signaling pathway in SARS-CoV-2 infection and replication
Paper: The impact of COVID-19 on populations living at high altitude: Role of hypoxia-inducible factors (HIFs) signaling pathway in SARS-CoV-2 infection and replication. Christian Albert Devaux, et al. Front Physiol. 2022;13:960308. PMC9454615, F3
Candidate Homo sapiens genes, from OCR of the figure and alias matching: MAS1, ACE2, TMPRSS2
Candidate Mus musculus genes, from OCR of the figure and alias matching: Ace2, Tmprss2, Hif1a

Caption: Schematic representation of the functioning of the renin-angiotensin system under normal conditions and during SARS-CoV-2 infection. The left panel illustrates the fact that ACE2 converts Ang II into Ang(1-7). Ang-(1-7) exhibits vasodilatory, anti-proliferative, and anti-inflammatory effects via the G protein-coupled receptor called Mas-1. The right panel illustrates the possible dysfunction of signals when SARS-CoV-2 is attached to its ACE2 receptor. Under this condition Ang(1-7) is no longer synthetised, Ang II accumulates and binds AT1R, leading to HIF-1α induction.
